GLS2 (Homo sapiens): relations recorded in PathBank
These relations were computed from reaction records, so a cited paper may support only one of the underlying steps.

GLS2 catalyses a step that follows the step catalysed by ECHS1; HADHA; HADHB; SHMT1.
GLS2 catalyses a step that precedes the step catalysed by AADAT; OAT [PMID 1737786, 3214421, 6819292, 9514741, 10620514, 11015561].